Pathway figure: Signaling pathway of LPS-induced apoptosis
Paper: Neurodegenerative diseases and neuroinflammation-induced apoptosis. Shi Huang, et al. Open Life Sci. 2025;20(1). PMC11868719, F4
Text mining of the figure suggests these Homo sapiens genes: TLR4, MYD88, BAX

Caption: Schematic diagram of the signaling pathway of LPS-induced apoptosis. LPS, as well as inflammatory factors, activate MYD88 by acting on the membrane receptor TLR4, thus mediating the activation of the NF-κB signaling pathway. Activated NF-κB moves to the nucleus and exerts the role of a transcription factor to regulate the expression of genes. It is also involved in regulating the expression of genes such as Bax, Bcl-2, etc., and up-regulating the expression of apoptosis-associated proteins such as Bax and down-regulating the expression level of anti-apoptotic proteins such as Bcl-2. Bax and Bak form a pore-like structure at the mitochondrial surface, which leads to the loss of structural integrity of the mitochondrial membrane and the release of contents. This results in the activation of the intracellular caspase family and the apoptosis of the cellular mitochondrial pathway
